FGFR1c and Klotho ligand binding and activation
Signed pathway graph from Reactome. Organism: Homo sapiens.

ATP activates or gives rise to (+) ADP; FGF23 bound to Klotho and FGFR1c
FGF23 bound to Klotho and FGFR1c is a complex of Activated FGFR complexed with phosphorylated FRS2, GRB2  and CBL, SDC2, Klotho bound to FGF23, Heparan Sulphate, FGFR1c homodimer
FGF23 bound to Klotho and FGFR1c activates or gives rise to (+) ADP; FGF23 bound to Klotho and FGFR1c

Genes (4): CBL, FGF23, GRB2, SDC2